USP47 (ubiquitin specific peptidase 47)
Signalling relations curated in SPIKE. Organism: Homo sapiens.

- Interacts with: MED29 (IP) [PMID 14576168]